C1b-C1b:C1d+*-*+C1d:C1a-C1a; C1d-C5a:C1b-*:C1a+C5a+O1a-C1a+C1d+O5a; C5a-C1d:*-C1b:C1d+C6a+O5a-C5a+C6a+O1a
KEGG reaction class RC01726 (atom-type changes at the reaction centre, the different atoms and the matched atoms)

Substrate-product pairs:
  (S)-2-Aceto-2-hydroxybutanoate / (R)-3-Hydroxy-3-methyl-2-oxopentanoate

Reactions:
  (S)-2-Aceto-2-hydroxybutanoate <=> (R)-3-Hydroxy-3-methyl-2-oxopentanoate (R05069)

Pathways:
  Valine, leucine and isoleucine biosynthesis (rn00290)
  Biosynthesis of secondary metabolites (rn01110)
  2-Oxocarboxylic acid metabolism (rn01210)

Orthologs:
  ketol-acid reductoisomerase [EC:1.1.1.86] (K00053)
